Insulin signaling defects in PCOS
Insulin Resistance and the Polycystic Ovary Syndrome Revisited: An Update on Mechanisms and Implications. Evanthia Diamanti-Kandarakis, et al. Endocr Rev.  December 1, 2012;33(6):981-1030. PMC5393155, F11

Insulin signaling defects in PCOS. There is a post-binding defect in insulin signaling in PCOS resulting in marked decreases in insulin sensitivity (see ). There is a more modest defect in insulin responsiveness. The signaling defect is due to serine phosphorylation of the insulin receptor and IRS-1 secondary to intracellular serine kinases. This results in decreased insulin-mediated activation of PI3-K and resistance to the metabolic actions of insulin. There is constitutive activation of kinases in the ERK/MAPK mitogenic pathway in PCOS, and these kinases contribute to inhibitory serine phosphorylation of IRS-1 in PCOS skeletal muscle. Serine phosphorylation of P450c17 increases its activity, and it has been postulated that the same kinase may inhibit insulin signaling and increase androgen production in PCOS. S-S, Disulfide bond; Y, tyrosine; S, serine; P, phosphate. This figure is used with the permission of Andrea Dunaif.
